FLS2 (flagellin sensing 2) signalling pathway in Arabidopsis
Ubiquitination of pattern recognition receptors in plant innate immunity. Bo Li, et al. Mol Plant Pathol. 2014 Sep;15(7):737-746. PMC4183980, F1

FLS2 (flagellin sensing 2) signalling pathway in Arabidopsis. The transcription, translation and maturation of FLS2, the Arabidopsis receptor of bacterial flagellin (flg22), require EIN3 (ethylene insensitive 3)/EIL1 (ethylene insensitive 3‐like 1) (Boutrot et al., ; Mersmann et al., ), GRP7 (glycine‐rich protein 7) (Nicaise et al., ), endoplasmic reticulum (ER)‐resident reticulon‐like proteins RTNLB1/RTNLB2 (Lee et al., ) and RABA1b (Ras genes from rat brain a1b) (Choi et al., ). FLS2 constitutively interacts with BIK1 (Botrytis‐induced kinase 1) and BSK1 (BR‐signalling kinase 1) (Shi et al., ), two receptor‐like cytoplasmic kinases (RLCKs) that positively regulate FLS2 signalling, and SCD1 (stomatal cytokinesis‐defective 1) required for certain FLS2 responses (Korasick et al., ). BAK1 (brassinosteroid‐insensitive 1‐associated kinase 1) constitutively interacts with BIK1 and the E3 ubiquitin ligases PUB12/13. Binding of flg22 probably causes conformational change of FLS2, which further recruits BAK1 to the complex. The dimerization of FLS2/BAK1 leads to the phosphorylation of the FLS2/BAK1/BIK1 complex, and subsequent release of BIK1. Rapid Ca2+ influx, an oxidative burst mediated by plasma membrane (PM)‐resident NADPH‐oxidase Rboh, and activation of mitogen‐activated protein kinase (MAPK) and calcium‐dependent protein kinase (CDPK) cascades collectively activate and amplify the defence gene reprogramming and other defence responses. PUB12/13 are phosphorylated by BAK1 and interact with FLS2 on flg22 perception, thereby promoting poly‐ubiquitination of FLS2 to tune down the signalling. PUB22/23/24 poly‐ubiquitinate Exo70B, a subunit of the exocyst complex, for 26S proteasome degradation to down‐regulate defence signalling. EE, early endosome; MEKK, MAPK kinase kinase; MKK, MAPK kinase; MPK, MAP kinase (MAPK); TGN, trans‐Golgi network; Ub, ubiquitin.

Candidate Homo sapiens genes, from OCR of the figure and alias matching: BAK1
